The Bridge-like Lipid Transfer Protein (BLTP) Family (TC 1.R.2)

Transporter Classification Database family. Class 1: Channels/Pores; subclass 1.R: .

The Bridge-like Lipid Transfer Protein (BLTP) Family

BLTP3B or SHIP164 of 1464 aas and 0 - 2 TMSs. Cellular membranes differ in protein and lipid compositions as well as in the protein-lipid ratio. Progression of membranous organelles along traffic routes requires mechanisms to control bilayer lipid chemistry and their abundance relative to proteins. Structural and functional characterization of VPS13-family proteins has suggested a mechanism through which lipids can be transferred in bulk from one membrane to another at membrane contact sites, and thus independently of vesicular traffic. Hanna et al. 2022 showed that SHIP164 (UHRF1BP1L) shares structural and lipid transfer properties with these proteins and is localized on a subpopulation of vesicle clusters in the early endocytic pathway whose membrane cargo includes the cation-independent mannose- 6-phosphate receptor (MPR). Loss of SHIP164 disrupts retrograde traffic of these organelles to the Golgi complex. These findings raise the possibility that bulk transfer of lipids to endocytic membranes may play a role in their traffic (Hanna et al. 2022).

Chorcin of Homo sapiens is a 3,174 aas protein, possibly with two centrally located TMSs. It is required for the formation or stabilization of ER-mitochondria contact sites which enable transfer of lipids between the ER and mitochondria (Yeshaw et al. 2019). It negatively regulates lipid droplet size and motility (Yeshaw et al. 2019) and is required for efficient lysosomal protein degradation (Muñoz-Braceras et al. 2019). Decreased Na+/K+ ATPase expression and a depolarized cell membrane is observed for neurons differentiated from Chorea-Acanthocytosis Patients (Hosseinzadeh et al. 2020).

BLTP2/KIAA0100, a bridge-like lipid transfer protein, was reported to localize at contacts of the ER with either the plasma membrane (PM) or recycling tubular endosomes depending on the cell type. It mediates bulk lipid transport between the ER and the PM, a key function of this protein, as BLTP2 tethers the ER to tubular endosomes only after they become continuous with the PM. It also tethers the ER to macropinosomes in the process of fusing with the PM (Dai et al. 2025). Interactions underlie binding of BLTP2 to the PM, including phosphoinositides, the adaptor proteins FAM102A/FAM102B, and N-BAR domain proteins at membrane-connected tubules. The absence of BLTP2 results in the accumulation of intracellular vacuoles, many of which are connected to the PM, pointing to a role of the lipid transport function of BLTP2 in the control of PM dynamics (Dai et al. 2025).

Bridge-like lipid-transport proteins (BLTPs) are an evolutionarily conserved family of proteins that localize to membrane-contact sites and are thought to mediate the bulk transfer of lipids from a donor membrane, typically the endoplasmic reticulum, to an acceptor membrane, such as that of the cell or an organelle (Kang et al. 2025). Kang et al. 2025 presented the subunit composition and the cryogenic EM structure of the native LPD-3 BLTP complex isolated from transgenic C. elegans. LPD-3 folds into an elongated, rod-shaped tunnel of which the interior is filled with ordered lipid molecules that are coordinated by a track of ionizable residues that line one side of the tunnel. LPD-3 forms a complex with two previously uncharacterized proteins, one of which we have named Spigot and the other of which remains unnamed. Spigot interacts with the N-terminal end of LPD-3 where lipids are expected to enter the tunnel, and experiments in multiple model systems indicate that Spigot has a conserved role in BLTP function. Our LPD-3 complex structural data reveal protein-lipid interactions that suggest a model for how the native LPD-3 complex mediates bulk lipid transport and provides a foundation for mechanistic studies of BLTPs.